Type: protein
Organism: Homo sapiens

Curated causal relations that act on it:
1. TFEB (Transcription factor EB) increases the expression of [this protein] by transcriptional regulation (indirect).
  Evidence (PMID 32978159): Up-regulated proteins belonged to classes related to protein catabolism, including lysosomal and autophagic proteins (ATP6V1H, CAT, CTSB, CTSC, CTSL, CTSZ, LANCL2, GNS, and PLIN2), endosome/multivesicular body proteins (AP1G1, CHMP1B, CHMP2B, EEA1, RAB7A, and VPS35), Golgi proteins (COPB1 and GALNT5), and the proteasome (PSMA1-5, PSMB2-6, PSMC2-5, PSMD2, PMSD11, and PMSD14)

Regulated entity: GOLPH3L
Identifier: Q9H4A5
Protein name: Golgi phosphoprotein 3-like